Possible Homo sapiens genes, matched automatically to the figure's text: FZD2, WNT11, WNT4, FZD10, WNT1, WNT10A, WNT2B, WNT8B, WNT9B, FZD9, WNT2, WNT9A, FZD8, CSNK1E, WNT10B, WNT16, CTNNB1, FZD3, FZD1, AXIN1, FZD5, FZD7, APC, WNT6, AXIN2, WNT8A, WNT5A, FZD4, WNT3, WNT3A, FZD6, WNT7B, WNT7A, WNT5B

Caption: The proposed model of XAV939 in WNT signaling pathway. The β-catenin destruction complex, which consists of Apc, Axin, Ck1, and GSK-3β, promotes proteasome-mediated proteolysis of phosphorylated β-catenin. Marked stabilization of the Axin protein by XAV939, leads to β-catenin destruction, and then results in increasing chemosensitivity in CRC cell lines.
Paper: Tankyrase 1 inhibitior XAV939 increases chemosensitivity in colon cancer cell lines via inhibition of the Wnt signaling pathway. XUEFANG WU, et al. Int J Oncol. 2016 Apr;48(4):1333-1340. PMC4777596, Figure 6
Pathway figure: Proposed model of XAV939 in WNT signaling pathway
